# DGAT1
Organism: Homo sapiens

Complexes listed under this subunit:
- DGAT1 x2 [PDB; PDB:6vyi, PDB:6vz1, PDB:8esm, PDB:8etm, PDB:6vp0]